Lman1
Organism: Mus musculus
Protein name: Protein ERGIC-53

Receptors in cell-cell communication lists:
Mcfd2 (Multiple coagulation factor deficiency protein 2 homolog): listed by CellTalkDB, LIANA mouse consensus; PMID 23852824